microRNA: hsa-miR-2276-5p
Species: Homo sapiens
Database: miRTarBase
Content: experimentally tested microRNA to target interactions; genes are those of the organism named

Weak evidence from HITS-CLIP, PMID 19536157 (37):
DKK3, PGM2L1, PLEKHG4B, SETD1A, GALNT10, OLR1, ASIC4, ACADL, ARL11, NUP42, PHF7, WNT4, BDKRB2, THRA, GLUL, ATP2B1, COL5A3, GATAD2B, DCLK3, GYS1, ZBTB7B, SKA2, RBX1, ZDHHC22, ASB7,
CRY2, LRATD1, TXNL1, PPP6R1, PSG4, PINX1, TMEM151B, PKDREJ, PIGR, LHX5, ZNF391, KCNJ9

Weak evidence from HITS-CLIP, PMID 23313552 (3):
SLC39A1, KCNA7, GTF3C4

Weak evidence from HITS-CLIP, PMID 23824327 (121):
- ABL2 (ABL proto-oncogene 2, non-receptor tyrosine kinase)
- ANTXR1 (ANTXR cell adhesion molecule 1)
- ANTXR2 (ANTXR cell adhesion molecule 2)
- ARRB1 (arrestin beta 1)
- ATP6AP1L (ATPase H+ transporting accessory protein 1 like (pseudogene))
- C1orf210 (chromosome 1 open reading frame 210)
- CALHM5 (calcium homeostasis modulator family member 5)
- CCDC171 (coiled-coil domain containing 171)
- CCDC93 (CCC complex scaffolding subunit CCDC93)
- CDC42EP4 (CDC42 effector protein 4)
- CDH8 (cadherin 8)
- CLIC5 (CLIC family member 5)
- CMBL (carboxymethylenebutenolidase homolog)
- CTSV (cathepsin V)
- DPY19L1 (dpy-19 like C-mannosyltransferase 1)
- DSN1 (DSN1 component of MIS12 kinetochore complex)
- EIF2B5 (eukaryotic translation initiation factor 2B subunit epsilon)
- EMC10 (ER membrane protein complex subunit 10)
- EMX2 (empty spiracles homeobox 2)
- ERCC1 (ERCC excision repair 1, endonuclease non-catalytic subunit)
- ETV3 (ETS variant transcription factor 3)
- EXTL3 (exostosin like glycosyltransferase 3)
- FAM110A (family with sequence similarity 110 member A)
- FCRL4 (Fc receptor like 4)
- FER (FER tyrosine kinase)
- FOXL1 (forkhead box L1)
- FRMD6 (FERM domain containing 6)
- FRMPD4 (FERM and PDZ domain containing 4)
- GNAZ (G protein subunit alpha z)
- GPR37L1 (G protein-coupled receptor 37 like 1)
- GRID1 (glutamate ionotropic receptor delta type subunit 1)
- GTF2H5 (general transcription factor IIH subunit 5)
- HEYL (hes related family bHLH transcription factor with YRPW motif like)
- HLCS (holocarboxylase synthetase)
- IFT38 (intraflagellar transport 38)
- IL2RA (interleukin 2 receptor subunit alpha)
- INKA2 (inka box actin regulator 2)
- IQSEC1 (IQ motif and Sec7 domain ArfGEF 1)
- JPH3 (junctophilin 3)
- KCNK12 (potassium two pore domain channel subfamily K member 12)
- KLHL25 (kelch like family member 25)
- KLHL9 (kelch like family member 9)
- KSR2 (kinase suppressor of ras 2)
- LENG9 (leukocyte receptor cluster member 9)
- LINC00598 (long independently transcribed non-coding RNA 598)
- LYRM2 (LYR motif containing 2)
- MAP3K9 (mitogen-activated protein kinase kinase kinase 9)
- MAPK14 (mitogen-activated protein kinase 14)
- MEX3A (mex-3 RNA binding family member A)
- MRPS27 (mitochondrial ribosomal protein S27)
- MRS2 (magnesium transporter MRS2)
- MTG1 (mitochondrial ribosome associated GTPase 1)
- MTHFD2 (methylenetetrahydrofolate dehydrogenase (NADP+ dependent) 2, methenyltetrahydrofolate cyclohydrolase)
- MYADM (myeloid associated differentiation marker)
- MYOCD (myocardin)
- NODAL (nodal growth differentiation factor)
- OCIAD2 (OCIA domain containing 2)
- ONECUT3 (one cut homeobox 3)
- OPTN (optineurin)
- ORAI2 (ORAI calcium release-activated calcium modulator 2)
- PANK1 (pantothenate kinase 1)
- PDCL (phosducin like)
- PFKM (phosphofructokinase, muscle)
- PHF19 (PHD finger protein 19)
- PITPNM3 (PITPNM family member 3)
- PKHD1L1 (PKHD1 like 1)
- PLCXD3 (phosphatidylinositol specific phospholipase C X domain containing 3)
- PLXNA3 (plexin A3)
- POFUT1 (protein O-fucosyltransferase 1)
- PPY (pancreatic polypeptide)
- PRKAB1 (protein kinase AMP-activated non-catalytic subunit beta 1)
- PRMT8 (protein arginine methyltransferase 8)
- PRXL2A (peroxiredoxin like 2A)
- PSMB2 (proteasome 20S subunit beta 2)
- PTCD3 (pentatricopeptide repeat domain 3)
- PTGIS (prostaglandin I2 synthase)
- PTPN14 (protein tyrosine phosphatase non-receptor type 14)
- PYCARD (PYD and CARD domain containing)
- QPRT (quinolinate phosphoribosyltransferase)
- RAB13 (RAB13, member RAS oncogene family)
- RAB8A (RAB8A, member RAS oncogene family)
- RGS5 (regulator of G protein signaling 5)
- RGS6 (regulator of G protein signaling 6)
- RRM2 (ribonucleotide reductase regulatory subunit M2)
- RUSC2 (RUN and SH3 domain containing 2)
- SEMA3E (semaphorin 3E)
- SHISA6 (shisa family member 6)
- SHISA9 (shisa family member 9)
- SIX3 (SIX homeobox 3)
- SLC25A17 (solute carrier family 25 member 17)
- SLC30A3 (solute carrier family 30 member 3)
- SLC35B1 (solute carrier family 35 member B1)
- SLC5A12 (solute carrier family 5 member 12)
- SMAD2 (SMAD family member 2)
- SP9 (Sp9 transcription factor)
- SPTLC2 (serine palmitoyltransferase long chain base subunit 2)
- SREK1 (splicing regulatory glutamic acid and lysine rich protein 1)
- ST8SIA3 (ST8 alpha-N-acetyl-neuraminide alpha-2,8-sialyltransferase 3)
- STC1 (stanniocalcin 1)
- STK40 (serine/threonine kinase 40)
- STOML1 (stomatin like 1)
- TECPR2 (tectonin beta-propeller repeat containing 2)
- TENT4B (terminal nucleotidyltransferase 4B)
- TLCD3A (TLC domain containing 3A)
- TMEM170A (transmembrane protein 170A)
- TMX4 (thioredoxin related transmembrane protein 4)
- TRIB1 (tribbles pseudokinase 1)
- TRIM33 (tripartite motif containing 33)
- TRIM35 (tripartite motif containing 35)
- TRUB2 (TruB pseudouridine synthase family member 2)
- TXLNB (taxilin beta)
- UBXN2A (UBX domain protein 2A)
- VANGL2 (VANGL planar cell polarity protein 2)
- VAT1 (vesicle amine transport 1)
- WT1 (WT1 transcription factor)
- YIPF4 (Yip1 domain family member 4)
- YY2 (YY2 transcription factor)
- ZDHHC5 (zDHHC palmitoyltransferase 5)
- ZNF488 (zinc finger protein 488)
- ZNF550 (zinc finger protein 550)
- ZNF638 (zinc finger protein 638)

Weak evidence from HITS-CLIP, PMID 27418678 (1):
- PRKAR2A (protein kinase cAMP-dependent type II regulatory subunit alpha)

Weak evidence from PAR-CLIP, PMID 21572407 (1):
NUCKS1

Weak evidence from PAR-CLIP, PMID 22012620 (7):
- PEX5L (peroxisomal biogenesis factor 5 like)
- ADAM33 (ADAM metallopeptidase domain 33)
- PDF (peptide deformylase, mitochondrial)
- FBXO47 (F-box protein 47)
- COX20 (cytochrome c oxidase assembly factor COX20)
- MARCHF4 (membrane associated ring-CH-type finger 4)
- GJB7 (gap junction protein beta 7)

Weak evidence from PAR-CLIP, PMID 22100165 (2):
PNKD PTPRG

Weak evidence from PAR-CLIP, PMID 23446348 (4):
ZNF431, SIX5, MFN2, PAFAH1B2

Weak evidence from PAR-CLIP, PMID 23592263 (5):
- DHCR24 (24-dehydrocholesterol reductase)
- RHOB (ras homolog family member B)
- ENDOD1 (endonuclease domain containing 1)
- GPR75 (G protein-coupled receptor 75)
- SMIM12 (small integral membrane protein 12)

Weak evidence from PAR-CLIP, PMID 24398324 (2):
- EEF2 (eukaryotic translation elongation factor 2)
- USH1G (USH1 protein network component sans)

Weak evidence from PAR-CLIP, PMID 26701625 (4):
CBX6, LINC01556, SEC61A1, SH2D5

Weak evidence from PAR-CLIP, PMID 27292025 (4):
PHB2 MIMS2 AK3 ATP6V0E1
